SNTB1 (Homo sapiens): relations recorded in PathBank
The pairs below are inferred automatically from reactions and complexes. Any citations are for those, not for the pair itself.

SNTB1 catalyses a step that follows the step catalysed by SLC28A1; SLC28A2; SLC28A3; SLC29A1; SLC4A4.
SNTB1 catalyses a step that precedes the step catalysed by SLC28A1; SLC28A2; SLC28A3; SLC29A1; SLC4A4.